# RAD17
Organism: Homo sapiens
Modification: phosphorylation
Protein name: Cell cycle checkpoint protein RAD17

Substrates and sites (the sources may list a subunit or partner of the modifying enzyme):
1. ATR: Ser480 [HPRD, KEA; PMID 10608806, 11418864]; Ser549 [HPRD, KEA; PMID 10608806, 11418864]